Pathway: chorismate biosynthesis
Organism: Escherichia coli (strain SMS-3-5 / SECEC)

Class: Metabolic intermediate biosynthesis

Sub-pathway: chorismate from D-erythrose 4-phosphate and phosphoenolpyruvate
Step 2 of 7: 3-dehydroquinate synthase, gene aroB (EcSMS35_3665), UniProt B1LHI4, EC 4.2.3.4
  7-phospho-2-dehydro-3-deoxy-D-arabino-heptonate = 3-dehydroquinate + phosphate [RHEA:21968]
  Cofactors: Co(2+), Zn(2+), NAD(+)
  Location: Cytoplasm
  Function: Catalyzes the conversion of 3-deoxy-D-arabino-heptulosonate 7-phosphate (DAHP) to dehydroquinate (DHQ).
  Evidence for the pathway: by sequence model
Step 3 of 7: 3-dehydroquinate dehydratase, gene aroD (EcSMS35_1503), UniProt B1LE43, EC 4.2.1.10
  3-dehydroquinate = 3-dehydroshikimate + H2O [RHEA:21096]
  Evidence for the pathway: by sequence model
Step 4 of 7: Shikimate dehydrogenase (NADP(+)), gene aroE (EcSMS35_3577), UniProt B1LGN8, EC 1.1.1.25
  shikimate + NADP(+) = 3-dehydroshikimate + NADPH + H(+) [RHEA:17737]
  Evidence for the pathway: by sequence model
Step 4 of 7: Quinate/shikimate dehydrogenase, gene ydiB (EcSMS35_1504), UniProt B1LE44, EC 1.1.1.282
  L-quinate + NAD(+) = 3-dehydroquinate + NADH + H(+) [RHEA:22364]
  L-quinate + NADP(+) = 3-dehydroquinate + NADPH + H(+) [RHEA:18425]
  shikimate + NADP(+) = 3-dehydroshikimate + NADPH + H(+) [RHEA:17737]
  shikimate + NAD(+) = 3-dehydroshikimate + NADH + H(+) [RHEA:17741]
  Function: The actual biological function of YdiB remains unclear, nor is it known whether 3-dehydroshikimate or quinate represents the natural substrate. Catalyzes the reversible NAD-dependent reduction of both 3-dehydroshikimate (DHSA) and 3-dehydroquinate to yield shikimate (SA) and quinate, respectively. It can use both NAD or NADP for catalysis, however it has higher catalytic efficiency with NAD.
  Evidence for the pathway: by sequence model
Step 5 of 7: Shikimate kinase 2, gene aroL (EcSMS35_0418), UniProt B1LIS2, EC 2.7.1.71
  shikimate + ATP = 3-phosphoshikimate + ADP + H(+) [RHEA:13121]
  Cofactors: Mg(2+)
  Location: Cytoplasm
  Function: Catalyzes the specific phosphorylation of the 3-hydroxyl group of shikimic acid using ATP as a cosubstrate.
  Evidence for the pathway: by sequence model
Step 6 of 7: 3-phosphoshikimate 1-carboxyvinyltransferase, gene aroA (EcSMS35_2213), UniProt B1LJV6, EC 2.5.1.19
  3-phosphoshikimate + phosphoenolpyruvate => 5-O-(1-carboxyvinyl)-3-phosphoshikimate + phosphate [RHEA:21256]
  Location: Cytoplasm
  Function: Catalyzes the transfer of the enolpyruvyl moiety of phosphoenolpyruvate (PEP) to the 5-hydroxyl of shikimate-3-phosphate (S3P) to produce enolpyruvyl shikimate-3-phosphate and inorganic phosphate.
  Evidence for the pathway: by sequence model
Step 7 of 7: Chorismate synthase, gene aroC (EcSMS35_2486), UniProt B1LLT5, EC 4.2.3.5
  5-O-(1-carboxyvinyl)-3-phosphoshikimate = chorismate + phosphate [RHEA:21020]
  Cofactors: FMNH2
  Evidence for the pathway: by sequence model
